ST8SIA6 (Homo sapiens): relations recorded in Comparative Toxicogenomics Database
Gene-to-gene relations here were derived automatically, often by joining two papers through a shared chemical. They need not mean that one gene acts on the other.

ST8SIA6 has its expression controlled by ESR1 [PMID 18310284]; ESR2 [PMID 18310284].
ST8SIA6 is affected by aflatoxin B1 [PMID 27153756, 30157460]; benzo[a]pyrene [PMID 27901495]; coumestrol [PMID 18310284]; dioxygen [PMID 26516004]; nickel sulfate [PMID 22714537]; valproic acid [PMID 29154799].